Type I interferon production by dendritic cells in host defense
The role of type I interferon production by dendritic cells in host defense. P. Fitzgerald-Bocarsly, et al. Biochimie. ;89(6-7):843-855. PMC2752847, F1

pDC utilize a variety of cell-surface receptors to endocytose viruses into endosomes where the viral nucleic acid is uncoated. There, the RNA or DNA interacts with TLR7 and -9, respectively, to induce type I IFN gene expression independent of viral replication and in a MyD88-dependent manner. pDC express high constitutive levels of the transcription factor, IRF-7 that is required for the induction of IFN-α. cDC also utilize a TLR-dependent pathway for the sensing of viral RNA – TLR3, which recognizes dsRNA within the endosomes. This IFN response, however, requires autocrine IFN feedback to upregulate IRF-7 expression to get the full range of IFN subtype expression. In addition to the TLR-dendent IFN induction, both types of DC have MyD88 independent mechanisms for recognition of cytoplasmic viruses following infection of the cells with virus, including the RIG-I system for recognition of cytoplasmic dsRNA and an as yet undefined cytoplasmic sensor for DNA.

Possible Homo sapiens genes, matched automatically to the figure's text: TLR2, TLR1, TLR7, IRAK4, MAVS, IRF3, PDC
